MNXR184518: N-acetyllactosaminide beta-1,3-N-acetylglucosaminyltransferase

Reaction: UDP (MNXM1102128) + a neolactoside IV(3)-beta-GlcNAc-nLc4Cer(d18:1(4E)) (MNXM164477) = UDP-N-acetyl-alpha-D-glucosamine (MNXM1104529) + D-Galactosyl-1,4-N-acetyl-beta-D-glucosaminyl-1,3-beta-D-galactosyl- 1,4-beta-D-glucosylceramide (MNXM91545)
Not balanced or not checked.
Compounds:
- UDP (MNXM1102128; chebi:58223), C9H11N2O12P2, charge -3, SMILES O=C1C=CN([C@@H]2O[C@H](COP(=O)([O-])OP(=O)([O-])[O-])[C@@H](O)[C@H]2O)C(=O)N1
- a neolactoside IV(3)-beta-GlcNAc-nLc4Cer(d18:1(4E)) (MNXM164477; chebi:142448), C53H92N3O28*, charge 0, SMILES [*]C(=O)N[C@@H](CO[C@@H]1O[C@H](CO)[C@@H](O[C@@H]2O[C@H](CO)[C@H](O)[C@H](O[C@@H]3O[C@H](CO)[C@@H](O[C@@H]4O[C@H](CO)[C@H](O)[C@H](O[C@@H]5O[C@H](CO)[C@@H](O)[C@H](O)[C@H]5NC(C)=O)[C@H]4O)[C@H](O)[C@H]3NC(C)=O)[C@H]2O)[C@H](O)[C@H]1O)[C@H](O)/C=C/CCCCCCCCCCCCC
- UDP-N-acetyl-alpha-D-glucosamine (MNXM1104529; chebi:57705), C17H25N3O17P2, charge -2, SMILES CC(=O)N[C@H]1[C@@H](OP(=O)([O-])OP(=O)([O-])OC[C@H]2O[C@@H](N3C=CC(=O)NC3=O)[C@H](O)[C@@H]2O)O[C@H](CO)[C@@H](O)[C@@H]1O
- D-Galactosyl-1,4-N-acetyl-beta-D-glucosaminyl-1,3-beta-D-galactosyl- 1,4-beta-D-glucosylceramide (MNXM91545; seedM:cpd02994), C45H79N2O23*, charge 0, SMILES [*]C(=O)N[C@@H](CO[C@@H]1O[C@H](CO)[C@@H](O[C@@H]2O[C@H](CO)[C@H](O)[C@H](O[C@@H]3O[C@H](CO)[C@@H](O[C@@H]4O[C@H](CO)[C@H](O)[C@H](O)[C@H]4O)[C@H](O)[C@H]3NC(C)=O)[C@H]2O)[C@H](O)[C@H]1O)[C@H](O)/C=C/CCCCCCCCCCCCC
EC numbers: 2.4.1.149 (N-acetyllactosaminide beta-1,3-N-acetylglucosaminyltransferase)

The same reaction in each source database:
- ModelSEED rxn42272: UDP-N-acetylglucosamine + D-Galactosyl-1,4-N-acetyl-beta-D-glucosaminyl-1,3-beta-D-galactosyl- 1,4-beta-D-glucosylceramide = UDP + N-ACETYL-D-GLUCOSAMINYL-13-BETA-D-GALAC
